tributyl phosphate
Mus musculus, Comparative Toxicogenomics Database, MeSH C009524

Tributyl phosphate results in increased expression of mRNA:
- Mir130a, Mir139, Mir141, Mir182, Mir188, Mir190b, Mir1933, Mir199b, Mir215, Mir219a-1, Mir3066, Mir3079, Mir3092, Mir3109, Mir328, Mir331, Mir351, Mir410, Mir494, Mir5103, Mir598, Mir615, Mir6540, Mir6966, Mir6994, Mir702, Mir7068, Mir7083, Mir877, Mir99a (PMID 32105654)

Tributyl phosphate results in decreased expression of mRNA:
- Mir134, Mir144, MIR146A, Mir188, Mir196a-1, Mir196b, Mir19b-2, Mir219a-2, Mir302a, Mir3061, Mir3065, Mir3068, Mir3091, Mir3102, Mir324, Mir34a, Mir363, Mir367, Mir449a, Mir450b, Mir488, Mir5121, Mir542, Mir574, Mir6933, Mir700, Mir7021, Mir7025, Mir878, Mir879 (PMID 32105654)

Interactions in context:
- [tris(2-butoxyethyl) phosphate co-treated with IMOL S-140 co-treated with tri-(2-chloroisopropyl)phosphate co-treated with tris(1,3-dichloro-2-propyl)phosphate co-treated with triphenyl phosphate co-treated with santicizer 148 co-treated with tris(chloroethyl)phosphate co-treated with 2-ethylhexyldiphenylphosphate co-treated with tributyl phosphate] results in decreased expression of ADM mRNA (PMID 33367866)
- [tris(2-butoxyethyl) phosphate co-treated with IMOL S-140 co-treated with tri-(2-chloroisopropyl)phosphate co-treated with tris(1,3-dichloro-2-propyl)phosphate co-treated with triphenyl phosphate co-treated with santicizer 148 co-treated with tris(chloroethyl)phosphate co-treated with 2-ethylhexyldiphenylphosphate co-treated with tributyl phosphate] results in increased expression of ADM2 mRNA (PMID 33367866)
- [tris(2-butoxyethyl) phosphate co-treated with IMOL S-140 co-treated with tri-(2-chloroisopropyl)phosphate co-treated with tris(1,3-dichloro-2-propyl)phosphate co-treated with triphenyl phosphate co-treated with santicizer 148 co-treated with tris(chloroethyl)phosphate co-treated with 2-ethylhexyldiphenylphosphate co-treated with tributyl phosphate] results in decreased expression of APLNR mRNA (PMID 33367866)
- [tris(2-butoxyethyl) phosphate co-treated with IMOL S-140 co-treated with tri-(2-chloroisopropyl)phosphate co-treated with tris(1,3-dichloro-2-propyl)phosphate co-treated with triphenyl phosphate co-treated with santicizer 148 co-treated with tris(chloroethyl)phosphate co-treated with 2-ethylhexyldiphenylphosphate co-treated with tributyl phosphate] results in increased expression of ASNS mRNA (PMID 33367866)
- [tris(2-butoxyethyl) phosphate co-treated with IMOL S-140 co-treated with tri-(2-chloroisopropyl)phosphate co-treated with tris(1,3-dichloro-2-propyl)phosphate co-treated with triphenyl phosphate co-treated with santicizer 148 co-treated with tris(chloroethyl)phosphate co-treated with 2-ethylhexyldiphenylphosphate co-treated with tributyl phosphate] results in increased expression of ATF4 mRNA (PMID 33367866)
- [tris(2-butoxyethyl) phosphate co-treated with IMOL S-140 co-treated with tri-(2-chloroisopropyl)phosphate co-treated with tris(1,3-dichloro-2-propyl)phosphate co-treated with triphenyl phosphate co-treated with santicizer 148 co-treated with tris(chloroethyl)phosphate co-treated with 2-ethylhexyldiphenylphosphate co-treated with tributyl phosphate] results in decreased expression of C3AR1 mRNA (PMID 33367866)
- [tris(2-butoxyethyl) phosphate co-treated with IMOL S-140 co-treated with tri-(2-chloroisopropyl)phosphate co-treated with tris(1,3-dichloro-2-propyl)phosphate co-treated with triphenyl phosphate co-treated with santicizer 148 co-treated with tris(chloroethyl)phosphate co-treated with 2-ethylhexyldiphenylphosphate co-treated with tributyl phosphate] results in decreased expression of CDH5 mRNA (PMID 33367866)
- [tris(2-butoxyethyl) phosphate co-treated with IMOL S-140 co-treated with tri-(2-chloroisopropyl)phosphate co-treated with tris(1,3-dichloro-2-propyl)phosphate co-treated with triphenyl phosphate co-treated with santicizer 148 co-treated with tris(chloroethyl)phosphate co-treated with 2-ethylhexyldiphenylphosphate co-treated with tributyl phosphate] results in decreased expression of COL10A1 mRNA (PMID 33367866)
- [tris(2-butoxyethyl) phosphate co-treated with IMOL S-140 co-treated with tri-(2-chloroisopropyl)phosphate co-treated with tris(1,3-dichloro-2-propyl)phosphate co-treated with triphenyl phosphate co-treated with santicizer 148 co-treated with tris(chloroethyl)phosphate co-treated with 2-ethylhexyldiphenylphosphate co-treated with tributyl phosphate] results in decreased expression of COL13A1 mRNA (PMID 33367866)
- [tris(2-butoxyethyl) phosphate co-treated with IMOL S-140 co-treated with tri-(2-chloroisopropyl)phosphate co-treated with tris(1,3-dichloro-2-propyl)phosphate co-treated with triphenyl phosphate co-treated with santicizer 148 co-treated with tris(chloroethyl)phosphate co-treated with 2-ethylhexyldiphenylphosphate co-treated with tributyl phosphate] results in decreased expression of COL24A1 mRNA (PMID 33367866)
- [tris(2-butoxyethyl) phosphate co-treated with IMOL S-140 co-treated with tri-(2-chloroisopropyl)phosphate co-treated with tris(1,3-dichloro-2-propyl)phosphate co-treated with triphenyl phosphate co-treated with santicizer 148 co-treated with tris(chloroethyl)phosphate co-treated with 2-ethylhexyldiphenylphosphate co-treated with tributyl phosphate] results in decreased expression of CSF1R mRNA (PMID 33367866)
- [tris(2-butoxyethyl) phosphate co-treated with IMOL S-140 co-treated with tri-(2-chloroisopropyl)phosphate co-treated with tris(1,3-dichloro-2-propyl)phosphate co-treated with triphenyl phosphate co-treated with santicizer 148 co-treated with tris(chloroethyl)phosphate co-treated with 2-ethylhexyldiphenylphosphate co-treated with tributyl phosphate] results in increased expression of CTH mRNA (PMID 33367866)
- [tris(2-butoxyethyl) phosphate co-treated with IMOL S-140 co-treated with tri-(2-chloroisopropyl)phosphate co-treated with tris(1,3-dichloro-2-propyl)phosphate co-treated with triphenyl phosphate co-treated with santicizer 148 co-treated with tris(chloroethyl)phosphate co-treated with 2-ethylhexyldiphenylphosphate co-treated with tributyl phosphate] results in increased expression of DDIT3 mRNA (PMID 33367866)
- [tris(2-butoxyethyl) phosphate co-treated with IMOL S-140 co-treated with tri-(2-chloroisopropyl)phosphate co-treated with tris(1,3-dichloro-2-propyl)phosphate co-treated with triphenyl phosphate co-treated with santicizer 148 co-treated with tris(chloroethyl)phosphate co-treated with 2-ethylhexyldiphenylphosphate co-treated with tributyl phosphate] results in increased expression of FGF21 mRNA (PMID 33367866)
- [tris(2-butoxyethyl) phosphate co-treated with IMOL S-140 co-treated with tri-(2-chloroisopropyl)phosphate co-treated with tris(1,3-dichloro-2-propyl)phosphate co-treated with triphenyl phosphate co-treated with santicizer 148 co-treated with tris(chloroethyl)phosphate co-treated with 2-ethylhexyldiphenylphosphate co-treated with tributyl phosphate] results in increased expression of FLCN mRNA (PMID 33367866)
- [tris(2-butoxyethyl) phosphate co-treated with IMOL S-140 co-treated with tri-(2-chloroisopropyl)phosphate co-treated with tris(1,3-dichloro-2-propyl)phosphate co-treated with triphenyl phosphate co-treated with santicizer 148 co-treated with tris(chloroethyl)phosphate co-treated with 2-ethylhexyldiphenylphosphate co-treated with tributyl phosphate] results in increased expression of GDF15 mRNA (PMID 33367866)
- tributyl phosphate binds to and results in increased activity of NR1I2 protein (PMID 33049310)
- [tris(2-butoxyethyl) phosphate co-treated with IMOL S-140 co-treated with tri-(2-chloroisopropyl)phosphate co-treated with tris(1,3-dichloro-2-propyl)phosphate co-treated with triphenyl phosphate co-treated with santicizer 148 co-treated with tris(chloroethyl)phosphate co-treated with 2-ethylhexyldiphenylphosphate co-treated with tributyl phosphate] results in increased expression of PCK2 mRNA (PMID 33367866)
- tributyl phosphate binds to and results in increased activity of PPARG protein (PMID 33049310)
- [tris(2-butoxyethyl) phosphate co-treated with IMOL S-140 co-treated with tri-(2-chloroisopropyl)phosphate co-treated with tris(1,3-dichloro-2-propyl)phosphate co-treated with triphenyl phosphate co-treated with santicizer 148 co-treated with tris(chloroethyl)phosphate co-treated with 2-ethylhexyldiphenylphosphate co-treated with tributyl phosphate] results in decreased expression of PTPRB mRNA (PMID 33367866)
- [tris(2-butoxyethyl) phosphate co-treated with IMOL S-140 co-treated with tri-(2-chloroisopropyl)phosphate co-treated with tris(1,3-dichloro-2-propyl)phosphate co-treated with triphenyl phosphate co-treated with santicizer 148 co-treated with tris(chloroethyl)phosphate co-treated with 2-ethylhexyldiphenylphosphate co-treated with tributyl phosphate] results in decreased expression of RUNX2 mRNA (PMID 33367866)
- [tris(2-butoxyethyl) phosphate co-treated with IMOL S-140 co-treated with tri-(2-chloroisopropyl)phosphate co-treated with tris(1,3-dichloro-2-propyl)phosphate co-treated with triphenyl phosphate co-treated with santicizer 148 co-treated with tris(chloroethyl)phosphate co-treated with 2-ethylhexyldiphenylphosphate co-treated with tributyl phosphate] results in decreased expression of RUNX3 mRNA (PMID 33367866)
- [tris(2-butoxyethyl) phosphate co-treated with IMOL S-140 co-treated with tri-(2-chloroisopropyl)phosphate co-treated with tris(1,3-dichloro-2-propyl)phosphate co-treated with triphenyl phosphate co-treated with santicizer 148 co-treated with tris(chloroethyl)phosphate co-treated with 2-ethylhexyldiphenylphosphate co-treated with tributyl phosphate] results in decreased expression of SMPD3 mRNA (PMID 33367866)
- [tris(2-butoxyethyl) phosphate co-treated with IMOL S-140 co-treated with tri-(2-chloroisopropyl)phosphate co-treated with tris(1,3-dichloro-2-propyl)phosphate co-treated with triphenyl phosphate co-treated with santicizer 148 co-treated with tris(chloroethyl)phosphate co-treated with 2-ethylhexyldiphenylphosphate co-treated with tributyl phosphate] results in decreased expression of SP7 mRNA (PMID 33367866)
- [tris(2-butoxyethyl) phosphate co-treated with IMOL S-140 co-treated with tri-(2-chloroisopropyl)phosphate co-treated with tris(1,3-dichloro-2-propyl)phosphate co-treated with triphenyl phosphate co-treated with santicizer 148 co-treated with tris(chloroethyl)phosphate co-treated with 2-ethylhexyldiphenylphosphate co-treated with tributyl phosphate] results in increased expression of TRIB3 mRNA (PMID 33367866)

Effects on cell and tissue processes:
- [tris(2-butoxyethyl) phosphate co-treated with IMOL S-140 co-treated with tri-(2-chloroisopropyl)phosphate co-treated with tris(1,3-dichloro-2-propyl)phosphate co-treated with triphenyl phosphate co-treated with santicizer 148 co-treated with tris(chloroethyl)phosphate co-treated with 2-ethylhexyldiphenylphosphate co-treated with tributyl phosphate] results in decreased endochondral ossification, in Limb Buds, Cells, Cultured (PMID 33367866)
